Relationships between ISG12a and innate immunity, the Wnt/Beta-catenin signaling pathway and cancer immunity in cancer
The innate immune effector ISG12a promotes cancer immunity by suppressing the canonical Wnt/β-catenin signaling pathway. Rilin Deng, et al. Cell Mol Immunol. 2020 Nov;17(11):1163-1179. PMC7784998, F10

Relationships between ISG12a and innate immunity, the Wnt/β-catenin signaling pathway and cancer immunity in cancer. ISG12a promotes the proteasomal degradation of β-catenin by inhibiting the proteasomal degradation of Axin in cancer cells. By suppressing the canonical Wnt/β-catenin signaling pathway, ISG12a decreases expression of the immune checkpoint PD-L1 to promote the anticancer immunity represented by NK cell-mediated killing. Innate immune effector ISG12a promotes cancer immunity through suppressing canonical Wnt/β-catenin signaling pathway

Text mining of the figure suggests these Homo sapiens genes: SKP2, AXIN1, AXIN2, CTNNB1, MYC, CD274
